MNXR203038: reaction in the MetaNetX namespace

Reaction: diphosphate (MNXM11) + (Z)-gamma-bisabolene (MNXM737247) = (2Z,6E)-farnesyl diphosphate (MNXM868)
Mass and charge balanced.

The same reaction in each source database:
- Rhea 79463: (2Z,6E)-farnesyl diphosphate = (Z)-gamma-bisabolene + diphosphate
